Reaction catalysed:
- a pyrimidine ribonucleoside 5'-phosphate + H2O = a pyrimidine nucleobase + D-ribose 5-phosphate
Rhea reactions: a pyrimidine ribonucleoside 5'-phosphate + H2O = a pyrimidine nucleobase + D-ribose 5-phosphate (RHEA:13425); CMP + H2O = cytosine + D-ribose 5-phosphate (RHEA:30075)

Swiss-Prot proteins (4 in 4 organisms):
- Escherichia coli (strain K12): ppnN (P0ADR8)
- Escherichia coli O157:H7: ppnN (P0ADS0)
- Escherichia coli O6:H1 (strain CFT073 / ATCC 700928 / UPEC): ppnN (P0ADR9)
- Shigella flexneri: ppnN (P0ADS1)

This is EC 3.2.2.10, pyrimidine-5'-nucleotide nucleosidase.
Other names: Pyr5N
Class: Hydrolases (EC 3.-.-.-) > Glycosylases (EC 3.2.-.-) > Hydrolyzing N-glycosyl compounds (EC 3.2.2.-)
Comments:
- Also acts on dUMP, dTMP and dCMP.
